iECB_1328: Cysteine Metabolism
Organism: Escherichia coli B str. REL606
13 reactions and 24 genes.

reaction | equation | compartment | EC | gene rule | PMID
Alanyl aminopeptidase (cys-gly) | Cys Gly + H2O -> L-Cysteine + Glycine | cytosol | 3.4.11.2, 3.4.13.18, 3.4.11.23, 3.4.11.1, 3.4.13.- | pepD [ECB_00232] or pepN [ECB_00936] or pepA [ECB_04126] or pepB [ECB_02415] | -
Cysteine Desulfhydrase | L-Cysteine + H2O -> Hydrogen sulfide + Ammonium + Pyruvate | cytosol | 4.4.1.28, 4.4.1.8, 4.4.1.1 | tnaA [ECB_03592] or metC [ECB_02881] | -
Cysteine synthase | O-Acetyl-L-serine + Hydrogen sulfide -> Acetate + L-Cysteine + H+ | cytosol | 2.5.1.47, 2.5.1.65 | cysK [ECB_02314] or cysM [ECB_02321] | -
L-cysteine sulfinic acid desulfurase | 3-Sulfino-L-alanine + 2 H+ -> L-Alanine + Sulfur dioxide | cytosol | 4.1.1.12, 4.4.1.1 | csdA [ECB_02661] | -
3-mercaptopyruvate sulfurtransferase | Hydrogen cyanide + Mercaptopyruvate -> H+ + Pyruvate + Thiocyanate | cytosol | 2.8.1.2 | sseA [ECB_02413] | -
Sulfate adenyltransferase | ATP + GTP + H2O + Sulfate -> Adenosine 5'-phosphosulfate + GDP + Phosphate + Diphosphate | cytosol | 2.7.7.4 | cysN [ECB_02601] and cysD [ECB_02602] | -
Adenylyl-sulfate kinase | Adenosine 5'-phosphosulfate + ATP -> ADP + H+ + 3'-Phosphoadenylyl sulfate | cytosol | 2.7.1.25 | cysC [ECB_02600] | -
Phosphoadenylyl-sulfate reductase (thioredoxin) | 3'-Phosphoadenylyl sulfate + Reduced thioredoxin -> 2 H+ + Adenosine 3',5'-bisphosphate + Sulfite + Oxidized thioredoxin | cytosol | 1.8.4.8 | (cysH [ECB_02607] and trxC [ECB_02476]) or (cysH [ECB_02607] and trxA [ECB_03659]) | -
3',5'-bisphosphate nucleotidase | H2O + Adenosine 3',5'-bisphosphate -> AMP + Phosphate | cytosol | 3.1.3.7, 3.1.3.97 | cysQ [ECB_04086] | -
Sulfite reductase (NADPH2) | 5 H+ + 3 NADPH + Sulfite -> 3 H2O + Hydrogen sulfide + 3 NADP+ | cytosol | 1.8.1.2 | cysI [ECB_02608] and cysJ [ECB_02609] | -
Phosphoadenylyl-sulfate reductase (glutaredoxin) | Glutaredoxin (reduced) + 3'-Phosphoadenylyl sulfate -> Glutaredoxin (oxidized) + 2 H+ + Adenosine 3',5'-bisphosphate + Sulfite | cytosol | 1.8.4.8 | (cysH [ECB_02607] and grxA [ECB_00854]) or (cysH [ECB_02607] and grxB [ECB_01060]) or (cysH [ECB_02607] and ydhD [ECB_01624]) or (cysH [ECB_02607] and grxC [ECB_03468]) | -
Serine O-acetyltransferase | Acetyl-CoA + L-Serine <-> O-Acetyl-L-serine + CoA | cytosol | 2.3.1.30 | cysE [ECB_03465] | -
S-sulfo-L-cysteine sulfite lyase | 2 Reduced glutathione + S-Sulfo-L-cysteine -> L-Cysteine + Oxidized glutathione + H+ + Sulfite | cytosol | - | - | -

Genes: cysC, pepD, pepN, pepA, pepB, cysQ, tnaA, metC, cysK, cysM, csdA, sseA, cysH, trxC, trxA, grxA, grxB, ydhD, grxC, cysN, cysD, cysE, cysI, cysJ